A logical model

Compartments: cytosol

Species
- APC/C: symbol S_1; initial 0; levels 0-1. Anaphase-promoting complex/Cyclosome
- CYCB1;1: symbol S_2; initial 0; levels 0-1. Protein name: Cyclin-B1-1 Gene name: CYCB1-1 UniProt ID: P30183 Gene ID: 829904
- CYCD3;1: symbol S_3; initial 0; levels 0-1. Protein name: Cyclin-D3-1 Gene name: CYCD3-1 UniProt ID: P42753 Gene ID: 829564
- MYB77: symbol S_4; initial 0; levels 0-1. Protein name: MYB77 Gene name: AtMYB77 UniProt ID: O49745 Gene ID: 824168
- E2Fe: symbol S_5; initial 0; levels 0-1. Protein name: E2F transcription factor-like E2FE Gene name: E2FE UniProt ID: Q8LSZ4 Gene ID: 823971
- SCF: symbol S_6; initial 0; levels 0-1. Skp1/Cullin/F-box
- KRP1: symbol S_7; initial 0; levels 0-1. Protein name: Cyclin-dependent kinase inhibitor 1 Gene name: KRP1 UniProt ID: Q67Y93
- E2Fb: symbol S_8; initial 0; levels 0-1. Protein name: Transcription factor E2FB Gene name: E2FB UniProt ID: Q9FV71 Gene ID: 832283
- CYCA2;3: symbol S_9; initial 0; levels 0-1. Protein name: Cyclin-A2-3 Gene name: CYCA2-3 UniProt ID: Q38819 Gene ID: 838127
- E2Fa: symbol S_10; initial 0; levels 0-1. Protein name: Transcription factor E2FA Gene ID: 818174 Gene name: E2FA UniProt ID: Q9FNY0
- MYB3R1/4: symbol S_11; initial 0; levels 0-1. Protein name: Myb-related protein 3R-1/MYB transcription factor Gene name: MYB3R-1/MYB3R4 UniProt ID: Q9S7G7/Q94FL9 Gene ID: 829409/831023
- CDKB1;1: symbol S_12; initial 0; levels 0-1. Protein name: Retinoblastoma-related protein 1 Gene name: RBR1 Uniprot ID: Q9LKZ3 Gene ID: 820408
- RBR: symbol S_13; initial 0; levels 0-1. Retinoblastoma-related protein 1 Gene name: RBR1 UniProt ID: Q9LKZ3 Gene ID: 820408
- E2Fc: symbol S_14; initial 0; levels 0-1. Protein name: Transcription factor E2FC Gene name: E2FC UniProt ID: Q9FV70 Gene ID: 841202

Logical rules
- APC/C: level 1 if S_10 = 1 and not (S_5 = 1 or S_13 = 1) or S_11 = 1 and not (S_5 = 1) or S_4 = 1 and not (S_5 = 1); otherwise 0
   inputs: MYB77 (activates), E2Fa (activates), RBR (inhibits), MYB3R1/4 (activates), E2Fe (inhibits)
   E2Fa activates APC/C. E2Fe inhibits APC/C. MYB3R1/4 activates APC/C. MYB77 activates APC/C. RBR inhibits APC/C.
- CYCB1;1: level 1 if S_4 = 1 and not (S_1 = 1) or S_8 = 1 and (not (S_13 = 1) or S_3 = 1 and not (S_7 = 1)) and not (S_14 = 1 or S_1 = 1) or S_11 = 1 and not (S_1 = 1); otherwise 0
   inputs: APC/C (inhibits), E2Fc (inhibits), MYB77 (activates), E2Fb (activates), CYCD3;1 (activates), RBR (inhibits), MYB3R1/4 (activates), KRP1 (inhibits)
   MYB3R1/4 activates CYCB1;1. KRP1 in conjunction with CYCD3;1 inhibits CYCB1;1. APC/C inhibits CYCB1;1. MYB77 activates CYCB1;1. RBR inhibits CYCB1;1. E2Fb activates CYCB1;1. E2Fc inhibits CYCB1;1.
- CYCD3;1: level 1 if not (S_6 = 1); otherwise 0
   inputs: SCF (inhibits)
   SCF inhibits CYCD3;1.
- MYB77: level 1 if S_8 = 1 and (S_3 = 1 and not (S_7 = 1) or not (S_13 = 1)); otherwise 0
   inputs: E2Fb (activates), CYCD3;1 (activates), RBR (inhibits), KRP1 (inhibits)
   E2Fb activates MYB77 when CYCD3;1 is active and KRP1 is inactive or when RBR is inactive.
- E2Fe: level 1 if S_3 = 1 and not (S_14 = 1) and not (S_4 = 1) and not (S_8 = 1) and not (S_13 = 1) and not (S_7 = 1) or S_3 = 1 and S_8 = 1 and S_13 = 1 and not (S_14 = 1) and not (S_4 = 1) and not (S_7 = 1) or S_3 = 1 and S_8 = 1 and S_13 = 1 and S_7 = 1 and not (S_14 = 1) and not (S_4 = 1) or S_8 = 1 and S_14 = 1 and S_7 = 1 and not (S_4 = 1) and not (S_3 = 1) and not (S_13 = 1) or S_8 = 1 and S_7 = 1 and not (S_14 = 1) and not (S_4 = 1) and not (S_3 = 1) and not (S_13 = 1) or S_8 = 1 and S_13 = 1 and not (S_14 = 1) and not (S_4 = 1) and not (S_3 = 1) and not (S_7 = 1) or S_13 = 1 and not (S_14 = 1) and not (S_4 = 1) and not (S_8 = 1) and not (S_3 = 1) and not (S_7 = 1) or S_8 = 1 and not (S_14 = 1) and not (S_4 = 1) and not (S_3 = 1) and not (S_13 = 1) and not (S_7 = 1) or S_4 = 1 or S_3 = 1 and S_13 = 1 and S_7 = 1 and not (S_14 = 1) and not (S_4 = 1) and not (S_8 = 1) or S_8 = 1 and (not (S_13 = 1) or not (S_7 = 1) and S_3 = 1) or S_8 = 1 and S_13 = 1 and S_7 = 1 and not (S_14 = 1) and not (S_4 = 1) and not (S_3 = 1) or S_3 = 1 and S_7 = 1 and not (S_14 = 1) and not (S_4 = 1) and not (S_8 = 1) and not (S_13 = 1) or S_3 = 1 and S_8 = 1 and S_7 = 1 and not (S_14 = 1) and not (S_4 = 1) and not (S_13 = 1) or S_13 = 1 and S_7 = 1 and not (S_14 = 1) and not (S_4 = 1) and not (S_8 = 1) and not (S_3 = 1) or S_3 = 1 and S_13 = 1 and not (S_14 = 1) and not (S_4 = 1) and not (S_8 = 1) and not (S_7 = 1) or S_7 = 1 and not (S_14 = 1) and not (S_4 = 1) and not (S_8 = 1) and not (S_3 = 1) and not (S_13 = 1) or not (S_14 = 1 or S_4 = 1 or S_8 = 1 or S_3 = 1 or S_13 = 1 or S_7 = 1); otherwise 0
   inputs: E2Fc (dual effect), MYB77 (dual effect), E2Fb (dual effect), CYCD3;1 (dual effect), RBR (dual effect), KRP1 (dual effect)
   E2Fb activates E2Fe. CYCD3;1 activates E2Fe when KRP1 is inactive. MYB77 activates E2Fe. E2Fc inhibits E2Fc.
- SCF: level 1 if S_11 = 1 and not (S_1 = 1) or S_8 = 1 and (not (S_13 = 1) or S_3 = 1 and not (S_7 = 1)) and not (S_1 = 1); otherwise 0
   inputs: APC/C (inhibits), E2Fb (activates), CYCD3;1 (activates), RBR (inhibits), MYB3R1/4 (activates), KRP1 (inhibits)
   E2Fb activates SCF when CYCD3;1 is active and RBR is inactive or when RBR is inactive. MYB3R1/4 activates SCF. APC/C inhibits SCF.
- KRP1: level 1 if S_4 = 1 and not (S_12 = 1 and S_9 = 1 and S_6 = 1) or S_11 = 1 and not (S_12 = 1 and S_9 = 1 and S_6 = 1); otherwise 0
   inputs: CDKB1;1 (inhibits), CYCA2;3 (activates), MYB77 (activates), MYB3R1/4 (activates), SCF (activates)
   CDKB1;1 in conjunction with CYCA2;3 and SCF inhibits KRP1. MYB77 activates KRP1. MYB3R1/4 activates KRP1.
- E2Fb: level 1 if S_10 = 1 and not (S_13 = 1); otherwise 0
   inputs: E2Fa (activates), RBR (inhibits)
   RBR inhibits E2Fb. E2Fa activates E2Fb.
- CYCA2;3: level 1 if S_4 = 1 and not (S_1 = 1) or S_11 = 1 and not (S_1 = 1); otherwise 0
   inputs: APC/C (inhibits), MYB77 (activates), MYB3R1/4 (activates)
   MYB77 activates CYCA2;3. MYB3R1/4 activates CYCA2;3. APC/C inhibits CYCA2;3.
- E2Fa: level 1 if S_9 = 1 and not (S_14 = 1) and not (S_12 = 1) and not (S_10 = 1) or S_10 = 1 and not (S_12 = 1 and S_9 = 1) or S_12 = 1 and not (S_14 = 1) and not (S_9 = 1) and not (S_10 = 1) or not (S_14 = 1 or S_9 = 1 or S_12 = 1 or S_10 = 1); otherwise 0
   inputs: E2Fc (inhibits), CYCA2;3 (dual effect), CDKB1;1 (dual effect), E2Fa (dual effect)
   E2Fc inhibits E2Fa. E2Fa activates E2Fa. CDK1;1 in conjunction with CYCA2;3 inhibits E2Fa. CDKB1;1 and CYCA2;3 are listed as positive regulators when the other three nodes are inactive in order to match the Boolean logic E2Fa = (E2Fa ∨ ¬E2Fc) ∧ ¬(CDKB1; 1 ∧ CYCA2; 3). These interactions are added in order to match the behavior in the original equation.
- MYB3R1/4: level 1 if S_4 = 1 or S_11 = 1 and S_2 = 1 and not (S_7 = 1); otherwise 0
   inputs: MYB77 (activates), MYB3R1/4 (activates), KRP1 (inhibits), CYCB1;1 (activates)
   MYB3R1/4 in conjunction with CYCB1;1 actuvates MYB3R1/4. MYB77 activates MYB3R1/4. KRP1 inhibits MYB3R1/4.
- CDKB1;1: level 1 if S_4 = 1 or S_8 = 1 and (not (S_13 = 1) or S_3 = 1 and not (S_7 = 1)) and not (S_14 = 1) or S_11 = 1; otherwise 0
   inputs: E2Fc (inhibits), MYB77 (activates), E2Fb (activates), CYCD3;1 (activates), RBR (inhibits), MYB3R1/4 (activates), KRP1 (inhibits)
   MYB77 activates CDKB1;1. E2Fb activates CDKB1;1 when KRP1 is inactive and CYCD3;1 is active or when RBR is inactive. MYB3R1/4 activates CDKB1;1. E2Fc inhibits CDKB1;1.
- RBR: level 1 if S_11 = 1 and (S_7 = 1 or not (S_3 = 1)) or S_10 = 1 and (S_7 = 1 or not (S_3 = 1)) and not (S_13 = 1 and (not (S_3 = 1) or S_7 = 1)); otherwise 0
   inputs: E2Fa (activates), CYCD3;1 (inhibits), RBR (inhibits), MYB3R1/4 (activates), KRP1 (activates)
   E2Fa (when KRP1 is active and CYCD3;1 is inactive) activates RBR. MYB3R1/4 (when KRP1 is active and CYCD3;1 is inactive) activates RBR. RBR (when KRP1 is active and CYCD3;1 is inactive) inhibits RBR.
- E2Fc: level 1 if S_11 = 1 and not (S_6 = 1 and S_3 = 1 and not (S_7 = 1)) or S_10 = 1 and not (S_6 = 1 and S_3 = 1 and not (S_7 = 1) or S_13 = 1); otherwise 0
   inputs: E2Fa (activates), CYCD3;1 (activates), RBR (inhibits), MYB3R1/4 (activates), SCF (inhibits), KRP1 (inhibits)
   SCF (when KRP1 is inactve and CYCD3;1 is active) inhibits E2Fc. MYB3R1/4 activates E2Fc. E2Fa binds to and activates E2Fc. RBR inhibits E2Fc.

This is Arabidopsis thaliana Cell Cycle (SBML model, repository sybila/biodivine-boolean-models).

Publication: PMID 26340681

Cell cycle control is fundamental in eukaryotic development. Several modeling efforts have been used to integrate the complex network of interacting molecular components involved in cell cycle dynamics. In this paper, we aimed at recovering the regulatory logic upstream of previously known components of cell cycle control, with the aim of understanding the mechanisms underlying the emergence of the cyclic behavior of such components. We focus on Arabidopsis thaliana, but given that many components of cell cycle regulation are conserved among eukaryotes, when experimental data for this system was not available, we considered experimental results from yeast and animal systems. We are proposing a Boolean gene regulatory network (GRN) that converges into only one robust limit cycle attractor that closely resembles the cyclic behavior of the key cell-cycle molecular components and other regulators considered here. We validate the model by comparing our in silico configurations with data from loss- and gain-of-function mutants, where the endocyclic behavior also was recovered. Additionally, we approximate a continuous model and recovered the temporal periodic expression profiles of the cell-cycle molecular components involved, thus suggesting that the single limit cycle attractor recovered with the Boolean model is not an artifact of its discrete and synchronous nature, but rather an emergent consequence of the inherent characteristics of the regulatory logic proposed here. This dynamical model, hence provides a novel theoretical framework to address cell cycle regulation in plants, and it can also be used to propose novel predictions regarding cell cycle regulation in other eukaryotes.